Pathway: L-isoleucine biosynthesis
Organism: Leptospira interrogans serogroup Icterohaemorrhagiae serovar copenhageni (strain Fiocruz L1-130)

Class: Amino-acid biosynthesis

Sub-pathway: L-isoleucine from 2-oxobutanoate
Step 2 of 4: Ketol-acid reductoisomerase (NADP(+)), gene ilvC (LIC_13393), UniProt Q72M00, EC 1.1.1.86
  (2R)-2,3-dihydroxy-3-methylbutanoate + NADP(+) = (2S)-2-acetolactate + NADPH + H(+) [RHEA:22068]
  (2R,3R)-2,3-dihydroxy-3-methylpentanoate + NADP(+) = (S)-2-ethyl-2-hydroxy-3-oxobutanoate + NADPH + H(+) [RHEA:13493]
  Cofactors: Mg(2+)
  Function: Involved in the biosynthesis of branched-chain amino acids (BCAA). Catalyzes an alkyl-migration followed by a ketol-acid reduction of (S)-2-acetolactate (S2AL) to yield (R)-2,3-dihydroxy-isovalerate. In the isomerase reaction, S2AL is rearranged via a Mg-dependent methyl migration to produce 3-hydroxy-3-methyl-2-ketobutyrate (HMKB). In the reductase reaction, this 2-ketoacid undergoes a metal-dependent reduction by NADPH to yield (R)-2,3-dihydroxy-isovalerate.
  Evidence for the pathway: by sequence model
Step 3 of 4: Dihydroxy-acid dehydratase, gene ilvD (LIC_11101), UniProt Q72TC0, EC 4.2.1.9
  (2R)-2,3-dihydroxy-3-methylbutanoate => 3-methyl-2-oxobutanoate + H2O [RHEA:24809]
  (2R,3R)-2,3-dihydroxy-3-methylpentanoate => (S)-3-methyl-2-oxopentanoate + H2O [RHEA:27694]
  Cofactors: [2Fe-2S] cluster, Mg(2+)
  Function: Functions in the biosynthesis of branched-chain amino acids. Catalyzes the dehydration of (2R,3R)-2,3-dihydroxy-3-methylpentanoate (2,3-dihydroxy-3-methylvalerate) into 2-oxo-3-methylpentanoate (2-oxo-3-methylvalerate) and of (2R)-2,3-dihydroxy-3-methylbutanoate (2,3-dihydroxyisovalerate) into 2-oxo-3-methylbutanoate (2-oxoisovalerate), the penultimate precursor to L-isoleucine and L-valine, respectively.
  Evidence for the pathway: by sequence model
